Ligand recognition and second-messenger signaling at PTHR1
International Union of Basic and Clinical Pharmacology. XCIII. The Parathyroid Hormone Receptors—Family B G Protein–Coupled Receptors. Thomas J. Gardella, et al. Pharmacol Rev. 2015 Apr;67(2):310-337. PMC4394688, Fig. 1

Ligand recognition and second-messenger signaling at PTHR1. The PTHR1 is a family B GPCR that mediates the actions of two peptide ligands—parathyroid hormone and PTH-related protein. In response to either ligand, the PTHR1 can couple to a variety of signal transduction pathways, including most prominently, the Gαs/cAMP/PKA pathway but also the Gαq/PLC/PKC pathway, the Gα12/13/RhoA/PLD pathway, and the ERK-1/2–MAP-kinase pathway, the latter via G protein–dependent and G protein–independent/β-arrestin–dependent mechanisms.
